Pathway figure: Schematic model depicting the mechanisms of meiotic arrest
Paper: Mechanisms of Oocyte Maturation and Related Epigenetic Regulation. Meina He, et al. Front Cell Dev Biol. 2021;9:654028. PMC8025927, F1
Possible Homo sapiens genes, matched automatically to the figure's text: GPR3, TGFBR2, NPR2, KDM1A, SMAD3, NPPC, AN, AR, FSHR, CDK1, APC, CCNB2, CCNB1
Possible Mus musculus genes, matched automatically to the figure's text: Gpr3, Tgfbr2, Npr2, Kdm1a, gs, Gs, Smad3, Nppc, Ar, Fshr, Cdk1, Apc, Ccnb2, Ccnb1

Caption: Schematic model depicting the mechanisms of meiotic arrest. Meiotic arrest in fully grown oocytes is required by the synthesis and maintenance of high levels of cAMP, the arrest state is maintained by the cooperation of granulosa cells and oocytes in the follicles. In mural granulosa cells, FSH binds its receptor (FSHR), collaborating with androgen/AR, estrogen/ER, and the TGF-β/TGFBR2 signal pathway to promote NPPC transcription and increase NPPC production. In cumulus granulosa cells, FSH binds FSHR, collaborating with androgen/AR and estrogen/ER to promote NPR2 transcription and increase NPR2 production. NPPC actives NPR2, GTP is converted into cGMP, then cGMP enters the oocyte through CX37 gap junctions. In oocytes, cGMP inhibits PDE3A activity, prevents the degradation of cAMP, cAMP activates protein kinase A (PKA) that in turn activates the WEE1B kinase and inhibits the CDC25B phosphatase leading to the inactivation of CDK1. In addition, CDC25B protein level is inhibited by histone lysine demethylases 1A (KDM1A). The constant degradation of cyclin B1/2 (cycB1/2) by APC/CDH1 prevents MPF activation in the arrested oocytes.
